Organism: Clostridium tetani (strain Massachusetts / E88)

Sub-pathway: sn-glycerol 3-phosphate from glycerol
Step 1 of 1: Glycerol kinase 1, gene glpK1 (CTC_01758), UniProt Q893Q3, EC 2.7.1.30
  glycerol + ATP = sn-glycerol 3-phosphate + ADP + H(+) [RHEA:21644]
  Regulation: Activated by phosphorylation and inhibited by fructose 1,6-bisphosphate (FBP).
  Function: Key enzyme in the regulation of glycerol uptake and metabolism. Catalyzes the phosphorylation of glycerol to yield sn-glycerol 3-phosphate.
  Evidence for the pathway: by sequence model
Step 1 of 1: Glycerol kinase 2, gene glpK2 (CTC_02462), UniProt Q891B8, EC 2.7.1.30
  glycerol + ATP = sn-glycerol 3-phosphate + ADP + H(+) [RHEA:21644]
  Regulation: Activated by phosphorylation and inhibited by fructose 1,6-bisphosphate (FBP).
  Evidence for the pathway: by sequence model

Pathway: glycerol degradation via glycerol kinase pathway (polyol metabolism) in Clostridium tetani (strain Massachusetts / E88).
